Diglucosyl-1,2 dipalmitoylglycerol (cpd15728) in ModelSEED biochemistry

formula C47H88O15, charge 0, mass 892.0

Formed in:
- UDP-glucose + Monoglucosyl-1,2 dipalmitoylglycerol <=> UDP + H+ + Diglucosyl-1,2 dipalmitoylglycerol (rxn10271)
Consumed in:
- 0.01816 phosphatidylethanolamine ditetradecanoyl + 0.07327 phosphatidylethanolamine dihexadecanoyl + 0.02483 phosphatidylethanolamine dioctadecanoyl + 0.005699 Phosphatidylglycerol ditetradecanoyl + 0.02308 Phosphatidylglycerol dihexadecanoyl + 0.007846 Phosphatidylglycerol dioctadecanoyl + 0.05369 Diisoheptadecanoylphosphatidylethanolamine + 0.1262 Dianteisoheptadecanoylphosphatidylethanolamine + 0.008684 Diisotetradecanoylphosphatidylethanolamine + 0.1459 Diisopentadecanoylphosphatidylethanolamine + 0.2473 Dianteisopentadecanoylphosphatidylethanolamine + 0.0341 Diisohexadecanoylphosphatidylethanolamine + 0.008709 Triglucosyl-1,2 dipalmitoylglycerol + 0.002095 Triglucosyl-1,2 dimyristoylglycerol + 0.003029 Triglucosyl-1,2 distearoylglycerol + 0.006468 Triglucosyl-1,2 diisoheptadecanoylglycerol + 0.0152 Triglucosyl-1,2 dianteisoheptadecanoylglycerol + 0.001002 Triglucosyl-1,2 diisotetradecanoylglycerol + 0.0171 Triglucosyl-1,2 diisopentadecanoylglycerol + 0.02897 Triglucosyl-1,2 dianteisopentadecanoylglycerol + 0.004053 Triglucosyl-1,2 diisohexadecanoylglycerol + 0.01694 Diisoheptadecanoylphosphatidylglycerol + 0.03982 Dianteisoheptadecanoylphosphatidylglycerol + 0.002726 Diisotetradecanoylphosphatidylglycerol + 0.04589 Diisopentadecanoylphosphatidylglycerol + 0.07776 Dianteisopentadecanoylphosphatidylglycerol + 0.01074 Diisohexadecanoylphosphatidylglycerol + 0.01447 Diglucosyl-1,2 dipalmitoylglycerol + 0.003517 Diglucosyl-1,2 dimyristoylglycerol + 0.004989 Diglucosyl-1,2 distearoylglycerol + 0.0107 Diglucosyl-1,2 diisoheptadecanoylglycerol + 0.02515 Diglucosyl-1,2 dianteisoheptadecanoylglycerol + 0.001682 Diglucosyl-1,2 diisotetradecanoylglycerol + 0.02855 Diglucosyl-1,2 diisopentadecanoylglycerol + 0.04838 Diglucosyl-1,2 dianteisopentadecanoylglycerol + 0.006735 Diglucosyl-1,2 diisohexadecanoylglycerol + 0.01119 Monoglucosyl-1,2 dipalmitoylglycerol + 0.00276 Monoglucosyl-1,2 dimyristoylglycerol + 0.003807 Monoglucosyl-1,2 distearoylglycerol + 0.008216 Monoglucosyl-1,2 diisoheptadecanoylglycerol + 0.01931 Monoglucosyl-1,2 dianteisoheptadecanoylglycerol + 0.00132 Monoglucosyl-1,2 diisotetradecanoylglycerol + 0.02224 Monoglucosyl-1,2 diisopentadecanoylglycerol + 0.03768 Monoglucosyl-1,2 dianteisopentadecanoylglycerol + 0.005208 Monoglucosyl-1,2 diisohexadecanoylglycerol + 0.002845 Palmitoyllysylphophatidylglycerol + 0.0006934 Myristoyllysylphophatidylglycerol + 0.0009777 Stearoyllysylphophatidylglycerol + 0.0021 Isoheptadecanoyllysylphophatidylglycerol + 0.004935 Anteisoheptadecanoyllysylphophatidylglycerol + 0.0003316 Isotetradecanoyllysylphophatidylglycerol + 0.005621 Isopentadecanoyllysylphophatidylglycerol + 0.009523 Anteisopentadecanoyllysylphophatidylglycerol + 0.001324 Isohexadecanoyllysylphophatidylglycerol + 0.0005977 Palmitoylcardiolipin (B. subtilis) + 0.0001484 Myristoylcardiolipin (B. subtilis) + 0.0002022 Stearoylcardiolipin (B. subtilis) + 0.0004375 Isoheptadecanoylcardiolipin (B. subtilis) + 0.001028 Anteisoheptadecanoylcardiolipin (B. subtilis) + 0.001192 Isopentadecanoylcardiolipin (B. subtilis) + 0.002019 Anteisopentadecanoylcardiolipin (B. subtilis) + 0.0002781 Isohexadecanoylcardiolipin (B. subtilis) <=> Lipid composition of B. subtilis (rxn10201)
- UDP-glucose + Diglucosyl-1,2 dipalmitoylglycerol <=> UDP + H+ + Triglucosyl-1,2 dipalmitoylglycerol (rxn10244)
- 24 CDPglycerol + Diglucosyl-1,2 dipalmitoylglycerol <=> 24 CMP + 24 H+ + Palmitoyllipoteichoic acid (n=24), linked, unsubstituted (rxn10289, EC 2.7.8.12)
- 0.0115188 Phosphatidylglycerol ditetradecanoyl + 0.0466491 Phosphatidylglycerol dihexadecanoyl + 0.0158583 Phosphatidylglycerol dioctadecanoyl + 0.0176025 Triglucosyl-1,2 dipalmitoylglycerol + 0.00423439 Triglucosyl-1,2 dimyristoylglycerol + 0.00612218 Triglucosyl-1,2 distearoylglycerol + 0.0130731 Triglucosyl-1,2 diisoheptadecanoylglycerol + 0.0307221 Triglucosyl-1,2 dianteisoheptadecanoylglycerol + 0.00202523 Triglucosyl-1,2 diisotetradecanoylglycerol + 0.0345623 Triglucosyl-1,2 diisopentadecanoylglycerol + 0.0585539 Triglucosyl-1,2 dianteisopentadecanoylglycerol + 0.00819188 Triglucosyl-1,2 diisohexadecanoylglycerol + 0.0342389 Diisoheptadecanoylphosphatidylglycerol + 0.0804838 Dianteisoheptadecanoylphosphatidylglycerol + 0.00550976 Diisotetradecanoylphosphatidylglycerol + 0.0927524 Diisopentadecanoylphosphatidylglycerol + 0.157168 Dianteisopentadecanoylphosphatidylglycerol + 0.0217076 Diisohexadecanoylphosphatidylglycerol + 0.0292466 Diglucosyl-1,2 dipalmitoylglycerol + 0.00710852 Diglucosyl-1,2 dimyristoylglycerol + 0.0100837 Diglucosyl-1,2 distearoylglycerol + 0.0216267 Diglucosyl-1,2 diisoheptadecanoylglycerol + 0.0508329 Diglucosyl-1,2 dianteisoheptadecanoylglycerol + 0.00339964 Diglucosyl-1,2 diisotetradecanoylglycerol + 0.057705 Diglucosyl-1,2 diisopentadecanoylglycerol + 0.0977851 Diglucosyl-1,2 dianteisopentadecanoylglycerol + 0.0136127 Diglucosyl-1,2 diisohexadecanoylglycerol + 0.0226171 Monoglucosyl-1,2 dipalmitoylglycerol + 0.00557848 Monoglucosyl-1,2 dimyristoylglycerol + 0.00769467 Monoglucosyl-1,2 distearoylglycerol + 0.0166061 Monoglucosyl-1,2 diisoheptadecanoylglycerol + 0.0390292 Monoglucosyl-1,2 dianteisoheptadecanoylglycerol + 0.00266797 Monoglucosyl-1,2 diisotetradecanoylglycerol + 0.0449513 Monoglucosyl-1,2 diisopentadecanoylglycerol + 0.0761584 Monoglucosyl-1,2 dianteisopentadecanoylglycerol + 0.0105264 Monoglucosyl-1,2 diisohexadecanoylglycerol + 0.00575028 Palmitoyllysylphophatidylglycerol + 0.00140149 Myristoyllysylphophatidylglycerol + 0.00197612 Stearoyllysylphophatidylglycerol + 0.0042445 Isoheptadecanoyllysylphophatidylglycerol + 0.00997457 Anteisoheptadecanoyllysylphophatidylglycerol + 0.000670226 Isotetradecanoyllysylphophatidylglycerol + 0.0113611 Isopentadecanoyllysylphophatidylglycerol + 0.0192478 Anteisopentadecanoyllysylphophatidylglycerol + 0.00267606 Isohexadecanoyllysylphophatidylglycerol + 0.00120806 Palmitoylcardiolipin (B. subtilis) + 0.000299945 Myristoylcardiolipin (B. subtilis) + 0.000408685 Stearoylcardiolipin (B. subtilis) + 0.00088427 Isoheptadecanoylcardiolipin (B. subtilis) + 0.00207778 Anteisoheptadecanoylcardiolipin (B. subtilis) + 0.00240926 Isopentadecanoylcardiolipin (B. subtilis) + 0.00408078 Anteisopentadecanoylcardiolipin (B. subtilis) + 0.000562093 Isohexadecanoylcardiolipin (B. subtilis) <=> Lipid composition of B. subtilis (rxn13568)